Pathway figure: Toll-like receptor signaling pathways
Paper: Innate immune sensors and regulators at the blood brain barrier: focus on toll-like receptors and inflammasomes as mediators of neuro-immune crosstalk and inflammation. Cigdem Acioglu, et al. J Neuroinflammation. 2025;22(NA). PMC11829548, F2
Candidate Homo sapiens genes, from OCR of the figure and alias matching: TLR6, TLR2, TLR5, TLR9, MYD88, TLR7, TLR8, IRAK4, IRAK1, IRAK2, TRAF6, TAB1, TAB2, TAB3, TLR4, TIRAP, TRAF3, IRF5, IRF3, IRF7, TLR3

Caption: Toll-like receptor signaling pathways. TLR2, TLR4, and TLR5 are cell surface receptors whereas TLR3 and TLR7-9 are intracellular receptors. Most TLRs utilize the MyD88-dependent signaling pathway, except for TLR3, which signals through TRIF. Ligand binding to TLRs triggers the formation of homodimers. TLR2 forms heterodimers with TLR1 or TLR6. TLR2 and TLR4 interact with MyD88 via the bridging adaptor TIRAP. TLR4 also signals via the TRIF pathway and utilizes the bridging adaptor TRAM. Activation of the MyD88 signaling pathway leads to the activation of MAPKs resulting in AP-1 dependent transcription. Activation of IKK complex causes the translocation of NF-κB to the nucleus and initiation of NF-κB-mediated transcription. Translocation of IRF5 to the nucleus promotes IRF5-dependent transcription. Activation of the TRIF pathway induces either IRF3- and IRF7-dependent transcription, or AP-1, NF-κB and IRF5-dependent transcription through TRAF6. This leads to pro-inflammatory cytokine and Type 1 IFNs expression and release. AP-1, activator protein 1; IFN, interferon; IRAK, interleukin-1 receptor-associated kinase; IKK, IκB kinase; IRF, interferon regulatory factor; MyD88, myeloid differentiation primary response 88; MAPK, mitogen-activated protein kinase; NF-κB, nuclear factor kappa B; TLR, toll-like receptor; TIRAP, toll/interleukin-1 (IL-1) receptor (TIR) domain containing adaptor protein; TRAM, toll/IL-1R domain-containing adaptor-inducing IFN-β-related adaptor molecule; TRIF, Toll/IL-1R domain-containing adaptor-inducing IFN-β. Created with BioRender.com
